RHEA:75771: (9Z,12Z,15Z)-octadecatrienoate + H2O = (10S)-hydroxy-(12Z,15Z)-octadecadienoate

Left side:
- (9Z,12Z,15Z)-octadecatrienoate [α-linolenate]: CHEBI:32387; formula C18H29O2, charge -1; SMILES CC/C=C\C/C=C\C/C=C\CCCCCCCC(=O)[O-]
- H2O [water]: CHEBI:15377; formula H2O, charge 0; SMILES O
Right side:
- (10S)-hydroxy-(12Z,15Z)-octadecadienoate [10(S)-hydroxy-(12Z,15Z)-octadecadienoate(1−)]: CHEBI:194447; formula C18H31O3, charge -1; SMILES CC/C=C\C/C=C\C[C@@H](O)CCCCCCCCC(=O)[O-]
Reaction SMILES (left to right): CC/C=C\C/C=C\C/C=C\CCCCCCCC(=O)[O-].[H]O[H]>>CC/C=C\C/C=C\C[C@@H](O)CCCCCCCCC(=O)[O-]
Status: approved, chemically balanced.
Specific form of: (9Z,12Z,15Z)-octadecatrienoate + H2O = (12Z,15Z)-10-hydroxyoctadecadienoate (RHEA:76607)

Enzymes curated in Swiss-Prot (1 proteins, 1 organisms):
- Lactiplantibacillus plantarum (Lactobacillus plantarum): cla-hy, Linoleate hydratase (G9MAP1; physiological direction left-to-right and right-to-left; experimental; PMID:25476761)

Literature: PMID:25476761
